Reaction: Pyruvate + L-Tyrosine <-> L-Alanine + 3-(4-Hydroxyphenyl)pyruvate (SABIO-RK)

Klebsiella pneumoniae: tyrosine transaminase (EC 2.6.1.5), tyrB (O85746). Source: Tyrosine aminotransferase catalyzes the final step of methionine recycling in Klebsiella pneumoniae (PMID 10074065).
  L-Tyrosine + Pyruvate => L-Alanine + 3-(4-Hydroxyphenyl)pyruvate; cofactor Pyridoxal phosphate; rate law Michaelis-Menten; recombinant; 37 °C; Km(Pyruvate) 0.02013 ± 0.00821 M, concentration(L-Tyrosine) 0.005 M, concentration(Pyridoxal phosphate) 5e-05 M, concentration(Pyruvate) 1e-05 to 0.01 M, Vmax 1.5e-06 ± 5e-07 mol s^-1 g^-1
Saccharomyces cerevisiae: aromatic-amino-acid transaminase (EC 2.6.1.57), ARO9 (P38840). Source: Tryptophan degradation in Saccharomyces cerevisiae: characterization of two aromatic aminotransferases (PMID 6763508).
  Pyruvate + L-Tyrosine => 3-(4-Hydroxyphenyl)pyruvate + L-Alanine; cofactor Pyridoxal phosphate
Trypanosoma cruzi: alanine---oxo-acid transaminase (EC 2.6.1.12), P33447. Source: Involvement of conserved asparagine and arginine residues from the N-terminal region in the catalytic mechanism of rat liver and Trypanosoma cruzi tyrosine aminotransferases (PMID 12717026).
  Pyruvate + L-Tyrosine => 3-(4-Hydroxyphenyl)pyruvate + L-Alanine; rate law Michaelis-Menten; recombinant; pH 7.5, 37 °C; concentration(Pyruvate) 0.01 M, concentration(L-Tyrosine) 0.001 to 0.006 M, Km(L-Tyrosine) 0.0012 ± 8e-05 M, kcat 44.6 ± 1.9 s^-1, kcat/Km(L-Tyrosine) 3.72e+04 ± 2900 M^-1 s^-1
  L-Tyrosine + Pyruvate => 3-(4-Hydroxyphenyl)pyruvate + L-Alanine
  Pyruvate + L-Tyrosine => L-Alanine + 3-(4-Hydroxyphenyl)pyruvate
  L-Tyrosine + Pyruvate => 3-(4-Hydroxyphenyl)pyruvate + L-Alanine; rate law Michaelis-Menten; recombinant; pH 7.5, 37 °C; kcat 47.4 ± 5.2 s^-1, concentration(L-Tyrosine) 0.005 M, kcat/Km(Pyruvate) 5.92e+04 ± 8300 M^-1 s^-1, Km(Pyruvate) 0.0008 ± 7e-05 M, concentration(Pyruvate) 0.001 to 0.05 M
  L-Tyrosine + Pyruvate => L-Alanine + 3-(4-Hydroxyphenyl)pyruvate
  Pyruvate + L-Tyrosine => 3-(4-Hydroxyphenyl)pyruvate + L-Alanine